Pathway figure: Auxin biosynthetic pathways in Arabidopsis thaliana
Paper: Control of Endogenous Auxin Levels in Plant Root Development. Damilola Olatunji, et al. Int J Mol Sci. 2017 Dec;18(12):2587. PMC5751190, F1
Automatic matches of the figure's words to Homo sapiens gene names (unchecked): ASB1, NIT2, NIT1

Caption: Auxin biosynthetic pathways in Arabidopsis thaliana. The IPyA pathway is shown in blue, the TAM pathway in green, the IAOx pathway in pink, the IAM pathway in yellow, the Trp-independent pathway in gray and the proposed metabolic pathways in purple. Enzymatic reactions without a known catalyzing enzyme are shown by dashed arrows. AO: aldehyde oxidases; IAA: 3-indole acetic acid; IAD: indole-3-acetaldehyde; IAM: indole-3-acetamide; IAN: indole-3-acetonitrile; IAOx: indole-3-acetaldoxime; IBA: indole-3-butyric acid; IG: indole glucosinolates; IGS: Indole-3-glycerol phosphate synthase; IPyA: indole-3-pyruvic acid; TAA1: TRYPTOPHAN AMINOTRANSFERASE OF ARABIDOPSIS 1; TAR1-4: TRYPTOPHAN AMINOTRANSFERASE RELATED 1-4; TAM: tryptamine; TRP: tryptophan; TSA1: Trp synthase a; TSB: Trp synthase b; YUC1-11: yucca genes encoding flavin-containing monooxygenases.
